Regulation of lysosome biogenesis and functions in osteoclasts
Regulation of lysosome biogenesis and functions in osteoclasts. Julie Lacombe, et al. Cell Cycle. 2013 Sep 1;12(17):2744-2752. PMC3899188, F1

Figure 1. Lysosomal function, regulation, and biogenesis in osteoclasts. A bone-resorbing osteoclast is schematized. Proteins implicated in lysosomal biogenesis, in lysosomes trafficking and exocytosis, in ECM acidification, and in ECM degradation are indicated on the left. The recently identified pathway linking RANKL signaling, PKCβ, and TFEB to transcriptional regulation of lysosomal biogenesis is also included. See text for more details.

Candidate Homo sapiens genes, from OCR of the figure and alias matching: ATG5, GNPTAB, PLEKHM1, TFEB, RAB3D, SNX10, ATP6V1C1, SYT7, CTSK, TCIRG1, OSTM1, 100187907
